MAGEH1: innate immunity interactions
Curated in InnateDB. Organism: Homo sapiens.

APP physically associates with MAGEH1 (physical association). protein array, PMID 21832049